MNXR136739: reaction in the MetaNetX namespace

Reaction: 2,6-dimethylaniline = monoethylglycinexylidide
Not balanced or not checked.
Compounds:
- 2,6-dimethylaniline (MNXM2917; chebi:28738), C8H11N, charge 0, SMILES CC1=CC=CC(C)=C1N
- monoethylglycinexylidide (MNXM4044; chebi:222828), C12H18N2O, charge 0, SMILES CCNCC(=O)NC1=C(C)C=CC=C1C

The same reaction in each source database:
- ModelSEED rxn11823: Monoethylglycinexylidide = 2,6-DMA
